Increased, hyperplasia (mammary gland)
Key event 1085, AOP-Wiki

Level of organisation: Tissue
Organ: mammary gland
Component: process hyperplasia (D006965), object mammary gland (UBERON:0001911), action increased
Upstream events: Increased, prolactin secretion
Downstream events: Increased, latency period; Increased, Adenomas/carcinomas (mammary)

Part of:
- Anti-dopaminergic activity leading to mammary adenomas and carcinomas in the SD rat (AOP 170, as key event)